Ligand: Uts2b
Organism: Mus musculus
Protein name: Urotensin-2B

Receptors in cell-cell communication lists:
Uts2r (Urotensin-2 receptor): listed by Baccin 2020, Cain 2020, CellChatDB v2, CellTalkDB, ConnectomeDB2025, LIANA mouse consensus, NicheNet v1, OmniPath ligrecextra, Skelly 2018, Yuzwa 2016; UROTENSIN signalling; secreted signaling; inferred from the human pair; stimulation; secreted ligand; curators' verdict: not expressed; PMID 31556942, 18710417, 14550283, 11015293, 17628210
Sstr5 (Somatostatin receptor type 5): listed by CellChatDB v2, CellTalkDB, ConnectomeDB2025, LIANA mouse consensus; UROTENSIN signalling; secreted signaling; PMID 31556942
Adra1a (Alpha-1A adrenergic receptor): listed by NicheNet v1; predicted
Adra1b (Alpha-1B adrenergic receptor): listed by NicheNet v1; predicted
Adra1d (Alpha-1D adrenergic receptor): listed by NicheNet v1; predicted
Agtr1a (Type-1 angiotensin II receptor A): listed by NicheNet v1; predicted
Avpr1a (Vasopressin V1a receptor): listed by NicheNet v1; predicted
Avpr1b (Vasopressin V1b receptor): listed by NicheNet v1; predicted
Bdkrb1 (B1 bradykinin receptor): listed by NicheNet v1; predicted
Bdkrb2 (B2 bradykinin receptor): listed by NicheNet v1; predicted
Casr (Extracellular calcium-sensing receptor): listed by NicheNet v1; predicted
Cckar (Cholecystokinin receptor type A): listed by NicheNet v1; predicted
Cckbr (Gastrin/cholecystokinin type B receptor): listed by NicheNet v1; predicted
Chrm1 (Muscarinic acetylcholine receptor M1): listed by NicheNet v1; predicted
Chrm3 (Muscarinic acetylcholine receptor M3): listed by NicheNet v1; predicted
Chrm5 (Muscarinic acetylcholine receptor M5): listed by NicheNet v1; predicted
Cysltr1 (Cysteinyl leukotriene receptor 1): listed by NicheNet v1; predicted
Cysltr2 (Cysteinyl leukotriene receptor 2): listed by NicheNet v1; predicted
Ednra (Endothelin-1 receptor): listed by NicheNet v1; predicted
Ednrb (Endothelin receptor type B): listed by NicheNet v1; predicted
F2r (Proteinase-activated receptor 1): listed by NicheNet v1; predicted
F2rl1 (Proteinase-activated receptor 2): listed by NicheNet v1; predicted
F2rl2 (Proteinase-activated receptor 3): listed by NicheNet v1; predicted
F2rl3 (Proteinase-activated receptor 4): listed by NicheNet v1; predicted
Ffar1 (Free fatty acid receptor 1): listed by NicheNet v1; predicted
Ffar2 (Free fatty acid receptor 2): listed by NicheNet v1; predicted
Ffar3 (Free fatty acid receptor 3): listed by NicheNet v1; predicted
Fpr2 (Formyl peptide receptor 2): listed by NicheNet v1; predicted
Gcgr (Glucagon receptor): listed by NicheNet v1; predicted
Ghsr (Growth hormone secretagogue receptor type 1): listed by NicheNet v1; predicted
Gnrhr (Gonadotropin-releasing hormone receptor): listed by NicheNet v1; predicted
Gpr132 (Probable G protein-coupled receptor 132): listed by NicheNet v1; predicted
Gpr17 (Uracil nucleotide/cysteinyl leukotriene receptor): listed by NicheNet v1; predicted
Gpr4 (G protein-coupled receptor 4): listed by NicheNet v1; predicted
Gpr65 (G protein-coupled receptor 65): listed by NicheNet v1; predicted
Gpr68 (G protein-coupled receptor 68): listed by NicheNet v1; predicted
Gprc6a (G protein-coupled receptor family C group 6 member A): listed by NicheNet v1; predicted
Grm1 (Metabotropic glutamate receptor 1): listed by NicheNet v1; predicted
Grm5 (Metabotropic glutamate receptor 5): listed by NicheNet v1; predicted
Grpr (Gastrin-releasing peptide receptor): listed by NicheNet v1; predicted
Hcrtr1 (Orexin/Hypocretin receptor type 1): listed by NicheNet v1; predicted
Hcrtr2 (Orexin receptor type 2): listed by NicheNet v1; predicted
Hrh1 (Histamine H1 receptor): listed by NicheNet v1; predicted
Htr2a (5-hydroxytryptamine receptor 2A): listed by NicheNet v1; predicted
Htr2b (5-hydroxytryptamine receptor 2B): listed by NicheNet v1; predicted
Htr2c (5-hydroxytryptamine receptor 2C): listed by NicheNet v1; predicted
Kiss1r (KiSS-1 receptor): listed by NicheNet v1; predicted
Lpar1 (Lysophosphatidic acid receptor 1): listed by NicheNet v1; predicted
Lpar2 (Lysophosphatidic acid receptor 2): listed by NicheNet v1; predicted
Lpar3 (Lysophosphatidic acid receptor 3): listed by NicheNet v1; predicted
Lpar4 (Lysophosphatidic acid receptor 4): listed by NicheNet v1; predicted
Lpar5 (Lysophosphatidic acid receptor 5): listed by NicheNet v1; predicted
Lpar6 (Lysophosphatidic acid receptor 6): listed by NicheNet v1; predicted
Ltb4r1: listed by NicheNet v1; predicted
Ltb4r2 (Leukotriene B4 receptor 2): listed by NicheNet v1; predicted
Mchr1 (Melanin-concentrating hormone receptor 1): listed by NicheNet v1; predicted
Nmbr (Neuromedin-B receptor): listed by NicheNet v1; predicted
Nmur1 (Neuromedin-U receptor 1): listed by NicheNet v1; predicted
Nmur2 (Neuromedin-U receptor 2): listed by NicheNet v1; predicted
Npffr1: listed by NicheNet v1; predicted
Npffr2 (Neuropeptide FF receptor 2): listed by NicheNet v1; predicted
Npsr1 (Neuropeptide S receptor): listed by NicheNet v1; predicted
Ntsr1 (Neurotensin receptor type 1): listed by NicheNet v1; predicted
Ntsr2 (Neurotensin receptor type 2): listed by NicheNet v1; predicted
Opn4 (Melanopsin): listed by NicheNet v1; predicted
Oxtr (Oxytocin receptor): listed by NicheNet v1; predicted
P2ry1 (P2Y purinoceptor 1): listed by NicheNet v1; predicted
P2ry10 (Putative P2Y purinoceptor 10): listed by NicheNet v1; predicted
P2ry2 (P2Y purinoceptor 2): listed by NicheNet v1; predicted
P2ry6 (P2Y purinoceptor 6): listed by NicheNet v1; predicted
Prokr1 (Prokineticin receptor 1): listed by NicheNet v1; predicted
Prokr2 (Prokineticin receptor 2): listed by NicheNet v1; predicted
Ptafr (Platelet-activating factor receptor): listed by NicheNet v1; predicted
Ptger1 (Prostaglandin E2 receptor EP1 subtype): listed by NicheNet v1; predicted
Ptgfr (Prostaglandin F2-alpha receptor): listed by NicheNet v1; predicted
Qrfpr (Pyroglutamylated RF-amide peptide receptor): listed by NicheNet v1; predicted
Tacr1 (Substance-P receptor): listed by NicheNet v1; predicted
Tacr2 (Substance-K receptor): listed by NicheNet v1; predicted
Tacr3 (Neuromedin-K receptor): listed by NicheNet v1; predicted
Tbxa2r (Thromboxane A2 receptor): listed by NicheNet v1; predicted
Trhr (Thyrotropin-releasing hormone receptor): listed by NicheNet v1; predicted
Xcr1 (Chemokine XC receptor 1): listed by NicheNet v1; predicted